Olfr1314 (MGI:MGI:3031148)
GO-CAM causal activity model. Organism: Mus musculus.

Annotated activities:
- Or4f61 acts causally upstream of or within sensory perception of smell [sequence alignment: PMID 14611657]
- Or4f61 acts causally upstream of or within G protein-coupled receptor signaling pathway [sequence alignment: PMID 14611657]
- Or4f61 has olfactory receptor activity [sequence alignment: PMID 14611657]
Other statements:
- Or4f61 (located in membrane) [sequence alignment: PMID 14611657]